D-gluconate degradation in Picrophilus torridus (strain ATCC 700027 / DSM 9790 / JCM 10055 / NBRC 100828 / KAW 2/3)

Class: Carbohydrate acid metabolism

Member: D-gluconate/D-galactonate dehydratase, gene gad (PTO0485), UniProt Q6L1T2, EC 4.2.1.140, 4.2.1.39, 4.2.1.6
  D-gluconate = 2-dehydro-3-deoxy-D-gluconate + H2O [RHEA:21612] PMID:20023024
  D-gluconate = 2-dehydro-3-deoxy-D-gluconate + H2O [RHEA:21612] PMID:20023024
  D-galactonate = 2-dehydro-3-deoxy-D-galactonate + H2O [RHEA:18649] PMID:20023024
  D-galactonate = 2-dehydro-3-deoxy-D-galactonate + H2O [RHEA:18649] PMID:20023024
  Cofactors: Mg(2+)
  Evidence for the pathway: curator inference
